Pathway figure: G-Protein-Coupled Receptor and Ion Channel Genes Used by Influenza Virus for Replication
Paper: G-Protein-Coupled Receptor and Ion Channel Genes Used by Influenza Virus for Replication. Nichole Orr-Burks, et al. J Virol. 2021 May;95(9):e02410-20. PMC8104092, F6
Automatic matches of the figure's words to Homo sapiens gene names (unchecked): ELK1, RGS2, HCK, SRC

Caption: Gαssignaling pathway generated by IPA. The ADRB2, HCAR3, and HRH2 genes were associated with Gαssignaling by IPA. AC, adenylyl cyclase; cAMP, cyclic AMP; PKA, protein kinase A; RGS2, regulators of G protein signaling; RAP1A, Ras-related protein Rap-1A; RAPGEF 2, 3, and 4, Rap guanine nucleotide exchange factors 2, 3, and 4; SRC, Src protein kinase; B-RAF, RAF proto-oncogene serine/threonine-protein kinase; MEK 1/2, mitogen-activated kinases 1 and 2; ERK 1/2, extracellular signal-regulated kinases 1 and 2; CNG, cyclic-nucleotide-gated ion channel; HCK, tyrosine protein kinase; RYR, ryanodine receptor; ER, endoplasmic reticulum; CREB, cAMP response element-binding protein; Elk-1, ETS-like-1 protein.
